SYT2 (Homo sapiens): relations recorded in Comparative Toxicogenomics Database
This database curates links between chemicals and genes. Its gene-to-gene pairs are inferred by rule, often only because both genes are linked to the same chemical, so the cited papers may not show a direct effect.

SYT2 has its expression controlled by NOG [PMID 27188386].
SYT2 is affected by CGP 52608 [PMID 28238834]; N-methyl-4-phenylpyridinium [PMID 24810058]; S-(1,2-dichlorovinyl)-L-cysteine [PMID 35811015]; aflatoxin B1 [PMID 30157460, 31555880]; aristolochic acid A [PMID 33212167]; benzo[a]pyrene [PMID 21839799, 27901495, 31555880]; butanal [PMID 26079696]; dorsomorphin [PMID 27188386]; entinostat [PMID 26272509, 27188386]; fonofos [PMID 22847954]; lipopolysaccharide [PMID 35811015]; p-chloromercuribenzoic acid [PMID 26272509, 27188386]; parathion [PMID 22847954]; terbufos [PMID 22847954]; toluene [PMID 33438815]; valproic acid [PMID 23179753, 25979313]; xylene [PMID 33438815].
SYT2 is in a complex with RORA.